Regulon: BPSL1086 regulon
Species: Burkholderia cepacia AMMD
Database: RegPrecise 3
Biological process: Metabolite transport
Regulator family: GntR/MocR
Regulator locus tag: Bamb_2384
Regulog: BPSL1086 - Burkholderia
Regulator type: Transcription factor
Size: 6 genes in 2 operons
Method: comparative genomics reconstruction; positions are relative to the first gene's start codon

Regulated operons:
Operon PF01810
  Site: TCCCCGTACCG-(13)-TAACTGTACCG-(0)-GTACTGTACAT-(8)-CGCTAAACTGA at -102 (score 17.7)
  PF01810 (Bamb_5024): Transporter, LysE family
Operon BMA1950-PF00892-aspB-COG251 (TdcF)-COG384 (PhzF)
  Site: CAACTGTACCG-(13)-CGATTGTACCG-(0)-TTACTGTGCCG-(8)-GATTACAGTTG at -206 (score 18.8)
  BMA1950 (Bamb_2385): Riboflavin-specific deaminase
  PF00892 (Bamb_2386): Permease of the drug/metabolite transporter (DMT) superfamily
  aspB (Bamb_2387): Aspartate aminotransferase (AspB-4) (EC 2.6.1.1)
  COG251 (TdcF) (Bamb_2388): Endoribonuclease, L-PSP family
  COG384 (PhzF) (Bamb_2389): Phenazine biosynthesis protein PhzF like
